Slurp1: innate immunity interactions
Curated in InnateDB. Organism: Mus musculus.

- Slurp1 interacts with Irf8 (physical association; Slurp1 dna). chromatin immunoprecipitation array, macrophage, ascites, PMID 21731497